# (-)-camphene synthase
EC 4.2.3.117
Class: Lyases > Carbon-oxygen lyases > Acting on phosphates
Systematic name: geranyl-diphosphate diphosphate-lyase [cyclizing, (-)-camphene-forming]
Also called: CS

[Reaction]
- geranyl diphosphate = (-)-camphene + diphosphate

[Reactions in KEGG]
- Geranyl diphosphate <=> (-)-Camphene + Diphosphate (R09972)

[Substrates]
- geranyl diphosphate

[Products]
- (-)-camphene; diphosphate

[Pathways]
- Monoterpenoid biosynthesis (map00902)
- Metabolic pathways (map01100)

[Comment]
- (-)-Camphene is the major product in Abies grandis (grand fir) with traces of other monoterpenoids [1]. In Pseudotsuga menziesii (Douglas-fir) there are about equal parts of (-)-camphene and (-)-alpha-pinene with traces of four other monoterpenoids [2,3]. In Solanum lycopersicum (tomato) tricyclene, beta-myrcene, limonene, and traces of several other monoterpenoids are also formed [4]. See also EC 4.2.3.15 myrcene synthase, EC 4.2.3.16 (4S)-limonene synthase, EC 4.2.3.119 (-)-alpha-pinene synthase and EC 4.2.3.105 tricyclene synthase.

[Orthologs]
- (-)-camphene/tricyclene/(4S)-limonene/myrcene synthase (TPS3, K21925)
- (-)-camphene synthase (AG6, K22208)

[History]
- EC 4.2.3.117 created 2012

[References]
- Bohlmann J et al. cDNA cloning, characterization, and functional expression of four new monoterpene synthase members of the Tpsd gene family from grand fir (Abies grandis). Arch Biochem Biophys 368:232-43 (1999) PMID:10441373
- Huber DP et al. Characterization of four terpene synthase cDNAs from methyl jasmonate-induced Douglas-fir, Pseudotsuga menziesii. Phytochemistry 66:1427-39 (2005) PMID:15921711
- Hyatt DC and Croteau R. Mutational analysis of a monoterpene synthase reaction: altered catalysis through directed mutagenesis of (-)-pinene synthase from Abies grandis. Arch Biochem Biophys 439:222-33 (2005) PMID:15978541
- Falara V et al. The tomato terpene synthase gene family. Plant Physiol 157:770-89 (2011) PMID:21813655
